The potential protective mechanism of BJOE in irinotecan-induced delayed diarrhea mice
Therapeutic Effect of Brucea Javanica Oil Emulsion in Mice with Irinotecan-Induced Delayed Diarrhea. Zixuan Lai, et al. Drug Des Devel Ther. 2025;19(NA). PMC12205714, F8

Schematic illustration of the potential protective mechanism of BJOE in irinotecan-induced delayed diarrhea mice. BJOE attenuated intestinal inflammation, as indicated by decreased levels of TNF-α, IL-1β, IL-6, and iNOS. It also preserved intestinal barrier integrity by upregulating the expression of mucins and tight junction proteins, including ZO-1 and Occludin. These protective effects may be associated with the inhibition of aberrant activation of the cGAS-STING signaling pathway

Candidate Homo sapiens genes, from OCR of the figure and alias matching: CGAS, IRF3, TBK1
